BEM1 (SGD:S000000404)
GO-CAM causal activity model. Organism: Saccharomyces cerevisiae S288C.

Annotated activities:
- BEM1 has guanyl nucleotide exchange factor activator activity; input CDC24; part of establishment of cell polarity [direct assay, genetic interaction: PMID 28304276]
- BEM1 has molecular adaptor activity; input CDC24 [physical interaction: PMID 11113154]
- BEM1 has molecular adaptor activity; input CLA4 [physical interaction: PMID 11113154]
- BEM1 has molecular adaptor activity; input CDC42 [physical interaction: PMID 11113154]
- BEM1 acts in maintenance of protein location (input CDC24; input cellular bud tip) [mutant phenotype: PMID 11927541]
- BEM1 acts in cell morphogenesis involved in conjugation with cellular fusion [mutant phenotype: PMID 10087263]
- BEM1 has phosphatidylinositol-3-phosphate binding [direct assay: PMID 11557775]
- BEM1 has phosphatidylinositol-4-phosphate binding [direct assay: PMID 17581820]
- BEM1 has phospholipid binding [direct assay: PMID 30559330]
- BEM1 has protein kinase activator activity; input CLA4; part of establishment of cell polarity [direct assay, genetic interaction: PMID 28304276]
Other statements:
- BEM1 (located in cell cortex) [direct assay: PMID 11927541]
- BEM1 (located in cellular bud neck) [direct assay: PMID 11927541]
- BEM1 (located in cellular bud tip) [direct assay: PMID 11927541]
- BEM1 (located in cytoplasm) [direct assay: PMID 11927541]
- BEM1 (located in incipient cellular bud site) [direct assay: PMID 11927541]
- BEM1 (located in incipient cellular bud site) [direct assay: PMID 9128251]
- BEM1 (located in mating projection tip) [high throughput direct assay: PMID 19053807]
- BEM1 (located in mitochondrion) [high throughput direct assay: PMID 24390141]
- BEM1 (located in site of polarized growth) [direct assay: PMID 23613772]